CHRNA1 (Homo sapiens): relations recorded in Comparative Toxicogenomics Database
This database curates links between chemicals and genes. Its gene-to-gene pairs are inferred by rule, often only because both genes are linked to the same chemical, so the cited papers may not show a direct effect.

CHRNA1 has its state changed by ACHE [PMID 16931985, 22240983, 22461452, 22542756]; ALB [PMID 16931985, 22461452, 26902639, 31362050]; BCHE [PMID 16931985, 22461452, 23178380]; BDNF [PMID 16931985, 22461452, 30200437]; CHD8 [PMID 16931985, 22461452, 34259569]; MTHFR [PMID 16931985, 22461452]; PON1 [PMID 16931985, 21329748, 21807078, 22414384, 22461452, 31981688]; SLURP1 [PMID 16931985, 22461452, 24365495].
CHRNA1 is affected by Arsenic [PMID 25304211]; CGP 52608 [PMID 28238834]; acetylcholine [PMID 16931985]; benzo[a]pyrene [PMID 27901495]; dioxygen [PMID 26516004]; hydralazine [PMID 17183730]; valproic acid [PMID 17183730, 29154799].
CHRNA1 is in a complex with CHRNB1; CHRND; CHRNE; CHRNG; RORA.